MNXR161389: Phospholipid: diacylglycerol acyltransferase (16:1(9Z)/16:1(9Z)/18:2(9Z,12Z))

Reaction: 1-16:0-2-lysophosphatidylcholine (MNXM1091649) + Triacylglycerol (16:1(9Z)/16:1(9Z)/18:2(9Z,12Z)) (MNXM1094197) = Phosphatidylcholine(16:0/18:2(9Z,12Z)) (MNXM1093722) + 1,2-Diacyl-sn-glycerol (dihexadec-9-enoyl, n-C16:1) (MNXM3774)
Not balanced or not checked.
Compounds:
- 1-16:0-2-lysophosphatidylcholine (MNXM1091649; biggM:1agpc160)
- Triacylglycerol (16:1(9Z)/16:1(9Z)/18:2(9Z,12Z)) (MNXM1094197; biggM:tag1619Z1619Z182n6)
- Phosphatidylcholine(16:0/18:2(9Z,12Z)) (MNXM1093722; biggM:pc160182n6)
- 1,2-Diacyl-sn-glycerol (dihexadec-9-enoyl, n-C16:1) (MNXM3774; biggM:12dgr161), C35H64O5, charge 0, SMILES CCCCCCC=CCCCCCCCC(=O)OCC(CO)OC(=O)CCCCCCCC=CCCCCCC

The same reaction in each source database:
- BiGG PLDAGAT_HDE_HDE_LNA_PC_2_c (Phospholipid: diacylglycerol acyltransferase (16:1(9Z)/16:1(9Z)/18:2(9Z,12Z))): 1-16:0-2-lysophosphatidylcholine + Triacylglycerol (16:1(9Z)/16:1(9Z)/18:2(9Z,12Z)) = 1,2-Diacyl-sn-glycerol (dihexadec-9-enoyl, n-C16:1) + Phosphatidylcholine(16:0/18:2(9Z,12Z))
